Positive regulation of insulin secretion 9 (Mouse)
GO-CAM causal activity model. Organism: Mus musculus.

Activities in causal order:
1. receptor ligand activity, enabled by Gip [direct assay: PMID 20138041]
   part of: adenylate cyclase-activating G protein-coupled receptor signaling pathway [PMID 20138041, PMID 9075801]
   directly positively regulates (+) step 2 (Gipr gastric inhibitory peptide receptor activity) [sequence orthology: PMID 9165060]
2. gastric inhibitory peptide receptor activity, enabled by Gipr [sequence orthology: PMID 9165060]
   occurs in: plasma membrane [PMID 9165060]
   part of: adenylate cyclase-activating G protein-coupled receptor signaling pathway [PMID 15111503, PMID 9165060]
   directly positively regulates (+) step 3 (Gnas adenylate cyclase activator activity)
3. adenylate cyclase activator activity, enabled by Gnas [direct assay: PMID 17971513]
   occurs in: plasma membrane
   part of: adenylate cyclase-activating G protein-coupled receptor signaling pathway [PMID 34091063]
   directly positively regulates (+) step 4 (Adcy8 adenylate cyclase activity)
4. adenylate cyclase activity, enabled by Adcy8 [mutant phenotype: PMID 10799557]
   occurs in: cytosol
   output: 3',5'-cyclic AMP(1-) [PMID 9075801]
   part of: adenylate cyclase-activating G protein-coupled receptor signaling pathway [PMID 25403481, PMID 9075801]
   directly negatively regulates (-) step 5 (Prkar1a cAMP-dependent protein kinase inhibitor activity)
5. cAMP-dependent protein kinase inhibitor activity, enabled by Prkar1a [mutant phenotype: PMID 27803029]
   part of: adenylate cyclase-activating G protein-coupled receptor signaling pathway [PMID 9075801]
   small-molecule inhibitor (-): 3',5'-cyclic AMP(1-)
   directly negatively regulates (-) step 6 (Prkaca cAMP-dependent protein kinase activity) [mutant phenotype: PMID 27803029]
6. cAMP-dependent protein kinase activity, enabled by Prkaca [direct assay: PMID 23349500, PMID 25475437]
   part of: adenylate cyclase-activating G protein-coupled receptor signaling pathway [PMID 23349500, PMID 25475437, PMID 9075801]
7. adenylate cyclase-activating G protein-coupled receptor signaling pathway
   occurs in: type B pancreatic cell
   positively regulates (+) step 8 (insulin secretion)
8. insulin secretion
   occurs in: type B pancreatic cell

Gene products: Adcy8, Gip, Gipr, Gnas, Prkaca, Prkar1a